Relations of Homo sapiens phenylacetaldehyde in Recon X, through Pathway Commons
Pathway Commons derived these pairs by rule from the database's reactions. Any PMIDs belong to those reactions, and may not test the pair.

phenylacetaldehyde is produced from 2-phenylethanaminium [PMID 8920635, 9653080, 10389141, 15035803]; phenylacetate [PMID 15230339, 17379813, 18621017].
phenylacetaldehyde is used to produce phenylacetate [PMID 15230339, 17379813, 18621017].